RAB3IL1: pathway-derived functional interactions
Reactome functional interaction network. Organism: Homo sapiens.

- RAB3IL1 acts on [catalysis] CHM, CHML, GDI1, GDI2, RAB3A.